EC 3.4.17.23: angiotensin-converting enzyme 2 (BRENDA) (part 7 of 10)
Reaction: angiotensin II + H2O = angiotensin-(1-7) + L-phenylalanine

Source tissue (continued):
- heart; Homo sapiens, Rattus norvegicus, Mus musculus, Oryctolagus cuniculus, Sus scrofa [Tipnis 2000, Danilczyk 2004, Katovich 2005, Riviere 2005, Warner 2005, Trask 2007, Lambert 2008a, Keidar 2007, Guy 2008, Garabelli 2008, Yamazato 2007, Der Sarkissian 2008, Bindom 2009, Trask 2010, Kassiri 2009, Zhao 2010, Masson 2009, Lin 2010, Zhang 2021, Kiseleva 2021]
- heart (12-day administration of agents that either inhibit the synthesis of circulating angiotensin II or block the activity of angiotensin II at the AT1 receptor induce an increase in cardiac ACE2 mRNA, accompanied by increases in cardiac membrane ACE2 activity in rats medicated with either losartan or both losartan and lisinopril); Rattus norvegicus [Ferrario 2005]
- heart (about 35% of the ACE2 gene expression in kidney cortex); Rattus norvegicus [Ferrario 2006]
- heart (elevated expression in a rat model with chronic heart failure); Rattus norvegicus [Cohen-Segev 2014]
- heart (the endothelium-bound carboxypeptidase is expressed in the heart and kidney); Homo sapiens [Oudit 2009]
- heart (the enzyme is upregulated in cardiovascular disease); Homo sapiens [Clayton 2009]
- heart (vascular endothelial cells); Homo sapiens [Qiu 2020]
- heart ventricle; Homo sapiens [Donoghue 2000, Dales 2002]
- HEK-293 cell; Homo sapiens [Guy 2005]
- HEK-293T cell; Homo sapiens [Cao 2021]
- Hep-G2 cell; Homo sapiens [Cao 2019, Cao 2016]
- hepatic stellate cell; Rattus norvegicus [Huang 2010]
- hippocampus; Mus musculus [Elased 2008]
- HK-2 cell; Homo sapiens [Koka 2008]
- HT-1080 cell; Homo sapiens [Jia 2009]
- hypothalamus (about 15% of the ACE2 gene expression in kidney cortex); Rattus norvegicus [Ferrario 2006]
- hypothalamus (brain ACE2 activity is highest in hypothalamus); Mus musculus [Elased 2008]
- hypothalamus (low ACE mRNA expression); Rattus norvegicus [Riviere 2005]
- intestine; Rattus norvegicus [Herath 2007]
- intestine (highest ACE2 mRNA expression in intestine epithelium); Rattus norvegicus [Riviere 2005]
- intestine (predominantly expressed in intestines, testis, and kidney); Homo sapiens [Chen 2020]
- kidney; Homo sapiens, Rattus norvegicus, Mus musculus, Sus scrofa [Dales 2002, Tipnis 2000, Riviere 2005, Elased 2006, Warner 2005, Joyner 2007, Lambert 2008a, Keidar 2007, Elased 2008, Wiener 2007, Herath 2007, Levy 2008, Xia 2009, Coelho 2010, Xiao 2014, Grobe 2013, Pandey 2015, Batlle 2020, Zhang 2021, Mehrabadi 2021]
- kidney (ACE and ACE2 co-localized strongly in the apical brush border of the proximal tubule); Mus musculus [Ye 2006]
- kidney (ACE2 mRNA is widely expressed, with relatively high levels in proximal straight tubule. ACE2 protein is present in tubular segments, glomeruli and endothelial cells. No activity in medullary thick ascending limb of henle's loop); Rattus norvegicus [Li 2005a]
- kidney (cortex and medulla, about 50% of the ACE2 gene expression in kidney cortex); Rattus norvegicus [Ferrario 2006]
- kidney (diabetic rats, 50% reduced enzyme content in renal tubules); Rattus norvegicus [Tikellis 2003]
- kidney (elevated expression in a rat model with chronic heart failure); Rattus norvegicus [Cohen-Segev 2014]
- kidney (in salt-sensitive Sabra hypertensive (SBH/y) rats, ACE2 mRNA and protein expression are lower than that in salt-resistant Sabra normotensive (SBN/y) rats); Rattus norvegicus [Xia 2008]
- kidney (localization of ACE2 in the podocytes early in the development of diabetes indicates that it may protect against podocyte loss, thus preventing the worsening glomerular injury); Homo sapiens [Bindom 2009]
- kidney (predominantly expressed in intestines, testis, and kidney); Homo sapiens [Chen 2020]
- kidney (predominantly expressed in the proximal tubule); Rattus norvegicus [Koitka 2008]
- kidney (renal ACE and ACE2 activities increase at 1 year in males, while there are no changes throughout development in females. Renal ACE and ACE2 mRNA and protein show no sex differences but increase by 1 year of age); Ovis aries [Chen 2016]
- kidney (renal tubular epithelium); Homo sapiens [Aleksova 2021]
- kidney (the endothelium-bound carboxypeptidases is expressed in the heart and kidney. ACE2 is expressed in renal tubular epithelium, vascular smooth muscle cells of the intrarenal arteries and in the glomeruli); Homo sapiens [Oudit 2009]
- kidney (tubular epithelium); Homo sapiens [Danilczyk 2004]
- kidney (vascular endothelial cells); Homo sapiens [Qiu 2020]
- Leydig cell; Homo sapiens [Aleksova 2021]
- Leydig cell (ACE2 may participate in the control of the testicular function); Rattus norvegicus, Homo sapiens [Douglas 2004]
- liver; Rattus norvegicus, Mus musculus, Sus scrofa, Homo sapiens [Herath 2007, Bindom 2009, Huang 2010, Cao 2019, Cao 2016, Zhang 2021, Mehrabadi 2021]
- liver (ACE2 plays a crucial role in liver fibrogenesis); Rattus norvegicus [Huang 2009]
- liver (the enzyme is upregulated in fibrotic liver); Homo sapiens [Clayton 2009]
- lung; Homo sapiens, Mus musculus, Rattus norvegicus, Felis silvestris, Sus scrofa [Lambert 2008a, Imai 2007, Imai 2008, Herath 2007, Guo 2008, Bindom 2009, Yoshikawa 2009, Han 2010, Zou 2014, Meng 2015, Li 2016, Zhang 2021, Mehrabadi 2021]
- lung (ACE2 and the AT2 receptor protect against lung injury. Exogenous recombinant human ACE2 attenuates acute lung failure in Ace knockout as well as in wild-type mice. Acute lung injury results in a marked downregulation of ACE2. Loss of ACE2 expression in acute lung injury leads to leaky pulmonary blood vessels through AT1 receptor stimulation); Mus musculus [Imai 2005]
- lung (ECE2 and ACE activities are increased in the same portions in the lungs of FR30 rats (adult 4-months-old offspring from 70% food-restricted dams throughout gestation)); Rattus norvegicus [Riviere 2005]
- lung (expression level of ACE2 in the lung is minimal); Homo sapiens [Chen 2020]
- lung (low level of expression. RNA expression of angiotensin-converting enzyme 2 (ACE2) in lung AT2 cells was higher in one Asian donor as compared with white and African American donors); Homo sapiens [Batlle 2020]
- lung epithelium; Mus musculus [Wiener 2007]
- lymph node; Sus scrofa [Zhang 2021]
- lymphocyte (within oral mucosa); Homo sapiens [Mehrabadi 2021]
- macrophage; Oryctolagus cuniculus, Rattus norvegicus [Zulli 2008, Zulli 2006, Zhao 2010]
- monocyte (classical, CD14++CD16- cells); Homo sapiens [Rutkowska-Zapala 2015]
- mucosa (ACE2 and transmembrane proteaseTMPRSS2 are strongly expressed in the intermediate layer of the squamous epithelia of tongue papillae and buccal mucosa); Homo sapiens [Park 2022]
- muscle; Sus scrofa [Zhang 2021]
- myocardium; Rattus norvegicus [Zhao 2010, Masson 2009]
- myocyte; Rattus norvegicus, Oryctolagus cuniculus [Zhao 2010, Masson 2009]
- myofibroblast; Homo sapiens [Lambert 2014]
- nasopharynx; Homo sapiens [Gutierrez-Chamorro 2021]
- non-small cell lung cancer cell (decreased ACE2 expression, expression profile in relation to clinicopathological factors, e.g. smoking, overview); Homo sapiens [Feng 2010]
- oral mucosa; Homo sapiens [Ahmad 2021]
- ovary; Homo sapiens [Bindom 2009]
- ovary (only moderate levels); Homo sapiens [Tipnis 2000]
- pancreas (ACE-mediated inhibition of TGF-beta expression may prevent islet fibrosis and loss of islet function); Rattus norvegicus [Bindom 2009]
- pancreas (low ACE mRNA expression); Rattus norvegicus [Riviere 2005]
- pancreas (non-malignant tissues surrounding invasive pancreatic ductal adenocarcinoma); Homo sapiens [Zhou 2009]
- pancreatic invasive ductal adenocarcinoma cell; Homo sapiens [Zhou 2009]
- peripheral blood mononuclear cell (PBMC); Homo sapiens [Rutkowska-Zapala 2015]
- pituitary gland; Mus musculus [Elased 2008]
- pituitary gland (low ACE mRNA expression); Rattus norvegicus [Riviere 2005]
- placenta; Rattus norvegicus, Homo sapiens [Riviere 2005, Bindom 2009]
- placenta (during pregnancy, the placenta and the uterus, constitute important sources of ACE2, in addition to its normal production in the kidney, leading to an estimated twofold increase in total ACE2 activity); Rattus norvegicus [Levy 2008]
- placenta (expression of ACE2 is similar in samples obtained from normal term or preeclamptic pregnancies, except for increased expression of ACE2 in umbilical arterial endothelium in preeclampsia. The uteroplacental location of angiotensin (1-7) and ACE2 in pregnancy suggests an autocrine function of angiotensin(1-7) in the vasoactive regulation that characterizes placentation and establishes pregnancy); Homo sapiens [Valdes 2006]
- podocyte; Mus musculus [Ye 2006]
- proximale tubular epithelium cell line (ACE2 is shedded in mouse proximal tubular cells at positions 18-706 and 18-577, respectively); Mus musculus [Xiao 2014]
- pulmonary artery endothelial cell; Rattus norvegicus [Li 2015]
- pulmonary artery smooth muscle cell (primary cell culture); Rattus norvegicus [Han 2010]
- renal cortex; Rattus norvegicus [Joyner 2007]
- renal medulla; Rattus norvegicus [Joyner 2007]
- renal tubule (predominantly in proximal tubules, diabetic rats, 30% reduced enzyme content); Rattus norvegicus [Tikellis 2003]
- retina; Sus scrofa, Homo sapiens, Rattus norvegicus [Luhtala 2009, Bindom 2009]
- retina (ACE2 is localized predominantly to the inner nuclear layer but also to photoreceptors, in the diabetic retina ACE2 is increased, ramipril treatment has no influence); Rattus norvegicus [Tikellis 2004]
- rostral ventrolateral medulla; Rattus norvegicus [Yamazato 2007]
- salivary gland (ACE2 and transmembrane protease TMPRSS2 are coexpressed in the ductal epithelium and acinar cells of salivary glands); Homo sapiens [Park 2022]
- Sertoli cell; Homo sapiens [Douglas 2004]
- serum; Homo sapiens, Mus musculus [Takahashi 2010, Liu 2014, Zou 2014]
- skin; Homo sapiens, Mus musculus, Rattus norvegicus [Stewart 2009, Fraga-Silva 2010]
- small intestine; Homo sapiens, Sus scrofa [Dales 2002, Bindom 2009, Zhang 2021, Mehrabadi 2021]
- small intestine (only moderate levels); Homo sapiens [Tipnis 2000]
- small intestine (surface enterocytes); Homo sapiens [To 2004]
- smooth muscle cell; Oryctolagus cuniculus [Zulli 2008, Zulli 2006]
- spleen; Sus scrofa [Zhang 2021]
- stomach; Sus scrofa [Zhang 2021]
- stomach (low ACE mRNA expression); Rattus norvegicus [Riviere 2005]
- taste bud (ACE2- and transmembrane protease TMPRSS2-positive cells are observed in the taste buds of the tongue); Homo sapiens [Park 2022]
- testis; Homo sapiens [Donoghue 2000, Dales 2002, Tipnis 2000, Lambert 2008a, Bindom 2009, Mehrabadi 2021, Aleksova 2021]
- testis (ACE2 may participate in the control of the testicular function); Rattus norvegicus, Homo sapiens [Douglas 2004]
- testis (predominantly expressed in intestines, testis, and kidney); Homo sapiens [Chen 2020]
- tongue (ACE2- and transmembrane protease TMPRSS2-positive cells are observed in the taste buds of the tongue); Homo sapiens [Park 2022]
- urine; Homo sapiens [Lew 2006, Warner 2005]
- uterine endometrium; Homo sapiens [Vaz-Silva 2009]
- uterus (during pregnancy the placenta and the uterus, constitute important sources of ACE2, in addition to its normal production in the kidney, leading to an estimated twofold increase in total ACE2 activity); Rattus norvegicus [Levy 2008]
- vascular endothelial cell; Homo sapiens [Aleksova 2021]
- vascular endothelial cell (in the heart and the kidney); Homo sapiens [Qiu 2020]
- vascular endothelium; Homo sapiens [Mehrabadi 2021]
- vein (total vessel wall expression of ACE and ACE2 is similar during all stages of atherosclerosis. The observed ACE2 protein is enzymatically active and activity is lower in the stable advanced atherosclerotic lesions, compared to early and ruptured atherosclerotic lesions); Homo sapiens [Sluimer 2008]
- vena cava (induced thrombus); Mus musculus [Fraga-Silva 2010]
- vena cava (induced thrombus. No differences between spontaneously hypertensive rats and Wistar Kyoto rats in ACE2 protein and ACE activity in the thrombi); Rattus norvegicus [Fraga-Silva 2010]
- venous endothelial cell; Homo sapiens [Mehrabadi 2021]

References:
[Donoghue 2000] Donoghue, M.; Hsieh, F.; Baronas, E.; Godbout, K.; Gosselin, M.; Stagliano, N.; Donovan, M.; Woolf, B.; Robison, K.; Jeyaseelan, R.; Breitbart, R.E.; Acton, S. A novel angiotensin-converting enzyme-related carboxypeptidase (ACE2) converts angiotensin I to angiotensin 1-9 (2000), Circ. Res., 87, E1-9.
[Tikellis 2003] Tikellis, C.; Johnston, C.I.; Forbes, J.M.; Burns, W.C.; Burrell, L.M.; Risvanis, J.; Cooper, M.E. Characterization of renal angiotensin-converting enzyme 2 in diabetic nephropathy (2003), Hypertension, 41, 392-397.
[Dales 2002] Dales, N.A.; Gould, A.E.; Brown, J.A.; Calderwood, E.F.; Guan, B.; Minor, C.A.; Gavin, J.M.; Hales, P.; Kaushik, V.K.; Stewart, M.; Tummino, P.J.; Vickers, C.S.; Ocain, T.D.; Patane, M.A. Substrate-based design of the first class of angiotensin-converting enzyme-related carboxypeptidase (ACE2) inhibitors (2002), J. Am. Chem. Soc., 124, 11852-11853.
[Tipnis 2000] Tipnis, S.R.; Hooper, N.M.; Hyde, R.J.; Christie, G.; Karran, E.; Turner, A.J. A humen homolog of angiotensin converting enzyme - cloning and functional expression as a captopril-insensitive carboxypeptidase (2000), J. Biol. Chem., 275, 33238-33243.
[Li 2005a] Li, N.; Zimpelmann, J.; Cheng, K.; Wilkins, J.A.; Burns, K.D. The role of angiotensin converting enzyme 2 in the generation of angiotensin 1-7 by rat proximal tubules (2005), Am. J. Physiol. Renal Physiol., 288, F353-F362.
[Danilczyk 2004] Danilczyk, U.; Eriksson, U.; Oudit, G.Y.; Penninger, J.M. Physiological roles of angiotensin-converting enzyme 2 (2004), Cell. Mol. Life Sci., 61, 2714-2719.
[Ferrario 2005] Ferrario, C.M.; Jessup, J.; Chappell, M.C.; Averill, D.B.; Brosnihan, K.B.; Tallant, E.A.; Diz, D.I.; Gallagher, P.E. Effect of angiotensin-converting enzyme inhibition and angiotensin II receptor blockers on cardiac angiotensin-converting enzyme 2 (2005), Circulation, 111, 2605-2610.
[Tikellis 2004] Tikellis, C.; Johnston, C.I.; Forbes, J.M.; Burns, W.C.; Thomas, M.C.; Lew, R.A.; Yarski, M.; Smith, A.I.; Cooper, M.E. Identification of angiotensin converting enzyme 2 in the rodent retina (2004), Curr. Eye Res., 29, 419-427.
[Douglas 2004] Douglas, G.C.; OBryan, M.K.; Hedger, M.P.; Lee, D.K.; Yarski, M.A.; Smith, A.I.; Lew, R.A. The novel angiotensin-converting enzyme (ACE) homolog, ACE2, is selectively expressed by adult Leydig cells of the testis (2004), Endocrinology, 145, 4703-4711.
[Katovich 2005] Katovich, M.J.; Grobe, J.L.; Huentelman, M.; Raizada, M.K. Angiotensin-converting enzyme 2 as a novel target for gene therapy for hypertension (2005), Exp. Physiol., 90, 299-305.
[Guy 2005] Guy, J.L.; Jackson, R.M.; Jensen, H.A.; Hooper, N.M.; Turner, A.J. Identification of critical active-site residues in angiotensin-converting enzyme-2 (ACE2) by site-directed mutagenesis (2005), FEBS J., 272, 3512-3520.
[Riviere 2005] Riviere, G.; Michaud, A.; Breton, C.; VanCamp, G.; Laborie, C.; Enache, M.; Lesage, J.; Deloof, S.; Corvol, P.; Vieau, D. Angiotensin-converting enzyme 2 (ACE2) and ACE activities display tissue-specific sensitivity to undernutrition-programmed hypertension in the adult rat (2005), Hypertension, 46, 1169-1174.
[Elased 2006] Elased, K.M.; Cunha, T.S.; Gurley, S.B.; Coffman, T.M.; Morris, M. New mass spectrometric assay for angiotensin-converting enzyme 2 activity (2006), Hypertension, 47, 1010-1017.
[Ferrario 2006] Ferrario, C.M. Angiotensin-converting enzyme 2 and angiotensin-(1-7): an evolving story in cardiovascular regulation (2006), Hypertension, 47, 515-521.
[Lew 2006] Lew, R.A.; Warner, F.J.; Hanchapola, I.; Smith, A.I. Characterization of angiotensin converting enzyme-2 (ACE2) in human urine (2006), Int. J. Pept. Res. Ther., 12, 283-289.
[Warner 2005] Warner, F.J.; Lew, R.A.; Smith, A.I.; Lambert, D.W.; Hooper, N.M.; Turner, A.J. Angiotensin-converting enzyme 2 (ACE2), but not ACE, is preferentially localized to the apical surface of polarized kidney cells (2005), J. Biol. Chem., 280, 39353-39362.
[To 2004] To, K.F.; Lo, A.W. Exploring the pathogenesis of severe acute respiratory syndrome (SARS): the tissue distribution of the coronavirus (SARS-CoV) and its putative receptor, angiotensin-converting enzyme 2 (ACE2) (2004), J. Pathol., 203, 740-743.
[Imai 2005] Imai, Y.; Kuba, K.; Rao, S.; Huan, Y.; Guo, F.; Guan, B.; Yang, P.; Sarao, R.; Wada, T.; Leong-Poi, H.; Crackower, M.A.; Fukamizu, A.; Hui, C.C.; Hein, L.; Uhlig, S.; Slutsky, A.S.; Jiang, C.; Penninger, J.M. Angiotensin-converting enzyme 2 protects from severe acute lung failure (2005), Nature, 436, 112-116.
[Valdes 2006] Valdes, G.; Neves, L.A.; Anton, L.; Corthorn, J.; Chacon, C.; Germain, A.M.; Merrill, D.C.; Ferrario, C.M.; Sarao, R.; Penninger, J.; Brosnihan, K.B. Distribution of angiotensin-(1-7) and ACE2 in human placentas of normal and pathological pregnancies (2006), Placenta, 27, 200-207.
[Trask 2007] Trask, A.J.; Averill, D.B.; Ganten, D.; Chappell, M.C.; Ferrario, C.M. Primary role of angiotensin-converting enzyme-2 in cardiac production of angiotensin-(1-7) in transgenic Ren-2 hypertensive rats (2007), Am. J. Physiol. Heart Circ. Physiol., 292, H3019-H3024.
[Joyner 2007] Joyner, J.; Neves, L.A.; Granger, J.P.; Alexander, B.T.; Merrill, D.C.; Chappell, M.C.; Ferrario, C.M.; Davis, W.P.; Brosnihan, K.B. Temporal-spatial expression of ANG-(1-7) and angiotensin-converting enzyme 2 in the kidney of normal and hypertensive pregnant rats (2007), Am. J. Physiol. Regul. Integr. Comp. Physiol., 293, R169-R177.
[Lambert 2008a] Lambert, D.W.; Hooper, N.M.; Turner, A.J. Angiotensin-converting enzyme 2 and new insights into the renin-angiotensin system (2008), Biochem. Pharmacol., 75, 781-786.
[Keidar 2007] Keidar, S.; Kaplan, M.; Gamliel-Lazarovich, A. ACE2 of the heart: From angiotensin I to angiotensin (1-7) (2007), Cardiovasc. Res., 73, 463-469.
[Imai 2007] Imai, Y.; Kuba, K.; Penninger, J.M. Angiotensin-converting enzyme 2 in acute respiratory distress syndrome (2007), Cell. Mol. Life Sci., 64, 2006-2012.
[Koitka 2008] Koitka, A.; Cooper, M.E.; Thomas, M.C.; Tikellis, C. Angiotensin converting enzyme 2 in the kidney (2008), Clin. Exp. Pharmacol. Physiol., 35, 420-425.
[Imai 2008] Imai, Y.; Kuba, K.; Penninger, J.M. The discovery of angiotensin-converting enzyme 2 and its role in acute lung injury in mice (2008), Exp. Physiol., 93, 543-548.
[Zulli 2008] Zulli, A.; Rai, S.; Buxton, B.F.; Burrell, L.M.; Hare, D.L. Co-localization of angiotensin-converting enzyme 2-, octomer-4- and CD34-positive cells in rabbit atherosclerotic plaques (2008), Exp. Physiol., 93, 564-569.
[Guy 2008] Guy, J.L.; Lambert, D.W.; Turner, A.J.; Porter, K.E. Functional angiotensin-converting enzyme 2 is expressed in human cardiac myofibroblasts (2008), Exp. Physiol., 93, 579-588.
[Garabelli 2008] Garabelli, P.J.; Modrall, J.G.; Penninger, J.M.; Ferrario, C.M.; Chappell, M.C. Distinct roles for angiotensin-converting enzyme 2 and carboxypeptidase A in the processing of angiotensins within the murine heart (2008), Exp. Physiol., 93, 613-621.
[Elased 2008] Elased, K.M.; Cunha, T.S.; Marcondes, F.K.; Morris, M. Brain angiotensin-converting enzymes: role of angiotensin-converting enzyme 2 in processing angiotensin II in mice (2008), Exp. Physiol., 93, 665-675.
[Yamazato 2007] Yamazato, M.; Yamazato, Y.; Sun, C.; Diez-Freire, C.; Raizada, M.K. Overexpression of angiotensin-converting enzyme 2 in the rostral ventrolateral medulla causes long-term decrease in blood pressure in the spontaneously hypertensive rats (2007), Hypertension, 49, 926-931.
[Der Sarkissian 2008] Der Sarkissian, S.; Grobe, J.L.; Yuan, L.; Narielwala, D.R.; Walter, G.A.; Katovich, M.J.; Raizada, M.K. Cardiac overexpression of angiotensin converting enzyme 2 protects the heart from ischemia-induced pathophysiology (2008), Hypertension, 51, 712-718.
[Ye 2006] Ye, M.; Wysocki, J.; William, J.; Soler, M.J.; Cokic, I.; Batlle, D. Glomerular localization and expression of angiotensin-converting enzyme 2 and angiotensin-converting enzyme: implications for albuminuria in diabetes (2006), J. Am. Soc. Nephrol., 17, 3067-3075.
[Wiener 2007] Wiener, R.S.; Cao, Y.X.; Hinds, A.; Ramirez, M.I.; Williams, M.C. Angiotensin converting enzyme 2 is primarily epithelial and is developmentally regulated in the mouse lung (2007), J. Cell. Biochem., 101, 1278-1291.
[Herath 2007] Herath, C.B.; Warner, F.J.; Lubel, J.S.; Dean, R.G.; Jia, Z.; Lew, R.A.; Smith, A.I.; Burrell, L.M.; Angus, P.W. Upregulation of hepatic angiotensin-converting enzyme 2 (ACE2) and angiotensin-(1-7) levels in experimental biliary fibrosis (2007), J. Hepatol., 47, 387-395.
[Zulli 2006] Zulli, A.; Burrell, L.M.; Widdop, R.E.; Black, M.J.; Buxton, B.F.; Hare, D.L. Immunolocalization of ACE2 and AT2 receptors in rabbit atherosclerotic plaques (2006), J. Histochem. Cytochem., 54, 147-150.
[Guo 2008] Guo, H.; Guo, A.; Wang, C.; Yan, B.; Lu, H.; Chen, H. Expression of feline angiotensin converting enzyme 2 and its interaction with SARS-CoV S1 protein (2008), Res. Vet. Sci., 84, 494-496.
[Koka 2008] Koka, V.; Huang, X.R.; Chung, A.C.; Wang, W.; Truong, L.D.; Lan, H.Y. Angiotensin II up-regulates angiotensin I-converting enzyme (ACE), but down-regulates ACE2 via the AT1-ERK/p38 MAP kinase pathway (2008), Am. J. Pathol., 172, 1174-1183.
[Levy 2008] Levy, A.; Yagil, Y.; Bursztyn, M.; Barkalifa, R.; Scharf, S.; Yagil, C. ACE2 expression and activity are enhanced during pregnancy (2008), Am. J. Physiol. Regul. Integr. Comp. Physiol., 295, R1953-R1961.
[Huang 2009] Huang, Q.; Xie, Q.; Shi, C.C.; Xiang, X.G.; Lin, L.Y.; Gong, B.D.; Zhao, G.D.; Wang, H.; Jia, NN. Expression of angiotensin-converting enzyme 2 in CCL4-induced rat liver fibrosis (2009), Int. J. Mol. Med., 23, 717-723.
[Xia 2008] Xia, H.; Lazartigues, E. Angiotensin-converting enzyme 2 in the brain: properties and future directions (2008), J. Neurochem., 107, 1482-1494.
[Luhtala 2009] Luhtala, S.; Vaajanen, A.; Oksala, O.; Valjakka, J.; Vapaatalo, H. Activities of angiotensin-converting enzymes ACE1 and ACE2 and inhibition by bioactive peptides in porcine ocular tissues (2009), J. Ocul. Pharmacol. Ther., 25, 23-28.
[Sluimer 2008] Sluimer, J.C.; Gasc, J.M.; Hamming, I.; van Goor, H.; Michaud, A.; van den Akker, L.H.; Juetten, B.; Cleutjens, J.; Bijnens, A.P.; Corvol, P.; Daemen, M.J.; Heeneman, S. Angiotensin-converting enzyme 2 (ACE2) expression and activity in human carotid atherosclerotic lesions (2008), J. Pathol., 215, 273-279.
[Bindom 2009] Bindom, S.M.; Lazartigues, E. The sweeter side of ACE2: physiological evidence for a role in diabetes (2009), Mol. Cell. Endocrinol., 302, 193-202.
[Oudit 2009] Oudit, G.Y.; Imai, Y.; Kuba, K.; Scholey, J.W.; Penninger, J.M. The role of ACE2 in pulmonary diseases - relevance for the nephrologist. (2009), Nephrol. Dial. Transplant., 24, 1362-1365.
[Vaz-Silva 2009] Vaz-Silva, J.; Carneiro, M.M.; Ferreira, M.C.; Pinheiro, S.V.; Silva, D.A.; Silva-Filho, A.L.; Witz, C.A.; Reis, A.M.; Santos, R.A.; Reis, F.M. The vasoactive peptide angiotensin-(1-7), its receptor Mas and the angiotensin-converting enzyme type 2 are expressed in the human endometrium (2009), Reprod. Sci., 16, 247-256.
[Zhou 2009] Zhou, L.; Zhang, R.; Yao, W.; Wang, J.; Qian, A.; Qiao, M.; Zhang, Y.; Yuan, Y. Decreased expression of Angiotensin-converting enzyme 2 in pancreatic ductal adenocarcinoma is associated with tumor progression (2009), Tohoku J. Exp. Med., 217, 123-131.
[Clayton 2009] Clayton, D.; Hanchapola, I.; Perlmutter, P.; Smith, A.I.; Aguilar, M.I. The active site specificity of angiotensin II converting enzyme 2 investigated through single and multiple residue changes and beta-amino acid substrate analogs (2009), Adv. Exp. Med. Biol., 611, 559-560.
[Trask 2010] Trask, A.J.; Groban, L.; Westwood, B.M.; Varagic, J.; Ganten, D.; Gallagher, P.E.; Chappell, M.C.; Ferrario, C.M. Inhibition of angiotensin-converting enzyme 2 exacerbates cardiac hypertrophy and fibrosis in Ren-2 hypertensive rats (2010), Am. J. Hypertens., 23, 687-693.
[Jia 2009] Jia, H.P.; Look, D.C.; Tan, P.; Shi, L.; Hickey, M.; Gakhar, L.; Chappell, M.C.; Wohlford-Lenane, C.; McCray, P.B. Ectodomain shedding of angiotensin converting enzyme 2 in human airway epithelia (2009), Am. J. Physiol. Lung Cell Mol. Physiol., 297, L84-L96.
[Takahashi 2010] Takahashi, Y.; Haga, S.; Ishizaka, Y.; Mimori, A. Autoantibodies to angiotensin-converting enzyme 2 in patients with connective tissue diseases (2010), Arthritis Res. Ther., 12, R85.
[Kassiri 2009] Kassiri, Z.; Zhong, J.; Guo, D.; Basu, R.; Wang, X.; Liu, P.P.; Scholey, J.W.; Penninger, J.M.; Oudit, G.Y. Loss of angiotensin-converting enzyme 2 accelerates maladaptive left ventricular remodeling in response to myocardial infarction (2009), Circ. Heart Fail., 2, 446-455.
[Huang 2010] Huang, M.L.; Li, X.; Meng, Y.; Xiao, B.; Ma, Q.; Ying, S.S.; Wu, P.S.; Zhang, Z.S. Upregulation of angiotensin-converting enzyme (ACE) 2 in hepatic fibrosis by ACE inhibitors (2010), Clin. Exp. Pharmacol. Physiol., 37, e1-e6.
[Zhao 2010] Zhao, Y.; Yin, H.Q.; Yu, Q.T.; Qiao, Y.; Dai, H.Y.; Zhang, M.X.; Zhang, L.; Liu, Y.F.; Wang, L.C.; Liu, D.S.; Deng, B.P.; Zhang, Y.H.; Pang, C.M.; Song, H.D.; Qu, X.; Jiang, H.; Liu, C.X.; Lu, X.T.; Liu, B.; Gao, F.; Dong, B. ACE2 overexpression improves left ventricular remodeling and function in rats with myocardial infarction (2010), Hum. Gene Ther., 21, 1545-1554.
[Xia 2009] Xia, H.; Feng, Y.; Obr, T.D.; Hickman, P.J.; Lazartigues, E. Angiotensin II type 1 receptor-mediated reduction of angiotensin-converting enzyme 2 activity in the brain impairs baroreflex function in hypertensive mice (2009), Hypertension, 53, 210-216.
[Masson 2009] Masson, R.; Nicklin, S.A.; Craig, M.A.; McBride, M.; Gilday, K.; Gregorevic, P.; Allen, J.M.; Chamberlain, J.S.; Smith, G.; Graham, D.; Dominiczak, A.F.; Napoli, C.; Baker, A.H. Onset of experimental severe cardiac fibrosis is mediated by overexpression of angiotensin-converting enzyme 2 (2009), Hypertension, 53, 694-700.
[Stewart 2009] Stewart, J.M.; Ocon, A.J.; Clarke, D.; Taneja, I.; Medow, M.S. Defects in cutaneous angiotensin-converting enzyme 2 and angiotensin-(1-7) production in postural tachycardia syndrome (2009), Hypertension, 53, 767-774.
[Yoshikawa 2009] Yoshikawa, N.; Yoshikawa, T.; Hill, T.; Huang, C.; Watts, D.M.; Makino, S.; Milligan, G.; Chan, T.; Peters, C.J.; Tseng, C.T. Differential virological and immunological outcome of severe acute respiratory syndrome coronavirus infection in susceptible and resistant transgenic mice expressing human angiotensin-converting enzyme 2 (2009), J. Virol., 83, 5451-5465.
[Fraga-Silva 2010] Fraga-Silva, R.A.; Sorg, B.S.; Wankhede, M.; Dedeugd, C.; Jun, J.Y.; Baker, M.B.; Li, Y.; Castellano, R.K.; Katovich, M.J.; Raizada, M.K.; Ferreira, A.J. ACE2 activation promotes antithrombotic activity (2010), Mol. Med., 16, 210-215.
[Feng 2010] Feng, Y.; Wan, H.; Liu, J.; Zhang, R.; Ma, Q.; Han, B.; Xiang, Y.; Che, J.; Cao, H.; Fei, X.; Qiu, W. The angiotensin-converting enzyme 2 in tumor growth and tumor-associated angiogenesis in non-small cell lung cancer (2010), Oncol. Rep., 23, 941-948.
[Lin 2010] Lin, C.S.; Pan, C.H.; Wen, C.H.; Yang, T.H.; Kuan, T.C. Regulation of angiotensin converting enzyme II by angiotensin peptides in human cardiofibroblasts (2010), Peptides, 31, 1334-1340.
[Coelho 2010] Coelho, M.S.; Lopes, K.L.; Freitas, R.d.e.A.; de Oliveira-Sales, E.B.; Bergasmaschi, C.T.; Campos, R.R.; Casarini, D.E.; Carmona, A.K.; Araujo, M.d.a..S.; Heimann, J.C.; Dolnikoff, M.S. High sucrose intake in rats is associated with increased ACE2 and angiotensin-(1-7) levels in the adipose tissue (2010), Regul. Pept., 162, 61-67.
[Han 2010] Han, S.X.; He, G.M.; Wang, T.; Chen, L.; Ning, Y.Y.; Luo, F.; An, J.; Yang, T.; Dong, J.J.; Liao, Z.L.; Xu, D.; Wen, F.Q. Losartan attenuates chronic cigarette smoke exposure-induced pulmonary arterial hypertension in rats: possible involvement of angiotensin-converting enzyme-2 (2010), Toxicol. Appl. Pharmacol., 245, 100-107.
[Cohen-Segev 2014] Cohen-Segev, R.; Francis, B.; Abu-Saleh, N.; Awad, H.; Lazarovich, A.; Kabala, A.; Aronson, D.; Abassi, Z. Cardiac and renal distribution of ACE and ACE-2 in rats with heart failure (2014), Acta Histochem., 116, 1342-1349.
[Lambert 2014] Lambert, D.W.; Lambert, L.A.; Clarke, N.E.; Hooper, N.M.; Porter, K.E.; Turner, A.J. Angiotensin-converting enzyme 2 is subject to post-transcriptional regulation by miR-421 (2014), Clin. Sci., 127, 243-249.
[Liu 2014] Liu, S.; Liu, J.; Miura, Y.; Tanabe, C.; Maeda, T.; Terayama, Y.; Turner, A.J.; Zou, K.; Komano, H. Conversion of Abeta43 to Abeta40 by the successive action of angiotensin-converting enzyme 2 and angiotensin-converting enzyme (2014), J. Neurosci. Res., 92, 1178-1186.
[Zou 2014] Zou, Z.; Yan, Y.; Shu, Y.; Gao, R.; Sun, Y.; Li, X.; Ju, X.; Liang, Z.; Liu, Q.; Zhao, Y.; Guo, F.; Bai, T.; Han, Z.; Zhu, J.; Zhou, H.; Huang, F.; Li, C.; Lu, H.; Li, N.; Li, D.; Jin, N.; Penninger, J.M.; Jiang, C. Angiotensin-converting enzyme 2 protects from lethal avian influenza A H5N1 infections (2014), Nat. Commun., 5, 3594.
[Xiao 2014] Xiao, F.; Zimpelmann, J.; Agaybi, S.; Gurley, S.B.; Puente, L.; Burns, K.D. Characterization of angiotensin-converting enzyme 2 ectodomain shedding from mouse proximal tubular cells (2014), PLoS ONE, 9, e85958.
[Li 2015] Li, Y.; Cao, Y.; Zeng, Z.; Liang, M.; Xue, Y.; Xi, C.; Zhou, M.; Jiang, W. Angiotensin-converting enzyme 2/angiotensin-(1-7)/Mas axis prevents lipopolysaccharide-induced apoptosis of pulmonary microvascular endothelial cells by inhibiting JNK/NF-kappaB pathways (2015), Sci. Rep., 5, 8209.
[Grobe 2013] Grobe, N.; Weir, N.M.; Leiva, O.; Ong, F.S.; Bernstein, K.E.; Schmaier, A.H.; Morris, M.; Elased, K.M. Identification of prolyl carboxypeptidase as an alternative enzyme for processing of renal angiotensin II using mass spectrometry (2013), Am. J. Physiol. Cell Physiol., 304, C945-C953 .
[Meng 2015] Meng, Y.; Li, T.; Zhou, G.; Chen, Y.; Yu, C.; Pang, M.; Li, W.; Li, Y.; Zhang, W.; Li, X. The angiotensin-converting enzyme 2/angiotensin (1-7)/mas axis protects against lung fibroblast migration and lung fibrosis by inhibiting the NOX4-derived ROS-mediated RhoA/Rho kinase pathway (2015), Antioxid. Redox Signal., 22, 241-258 .
[Chen 2020] Chen, Y.; Guo, Y.; Pan, Y.; Zhao, Z. Structure analysis of the receptor binding of 2019-nCoV (2020), Biochem. Biophys. Res. Commun., 525, 135-140.
[Pandey 2015] Pandey, A.; Goru, S.K.; Kadakol, A.; Malek, V.; Gaikwad, A.B. Differential regulation of angiotensin converting enzyme 2 and nuclear factor-kappaB by angiotensin II receptor subtypes in type 2 diabetic kidney (2015), Biochimie, 118, 71-81 .
[Rutkowska-Zapala 2015] Rutkowska-Zapala, M.; Suski, M.; Szatanek, R.; Lenart, M.; Weglarczyk, K.; Olszanecki, R.; Grodzicki, T.; Strach, M.; Gasowski, J.; Siedlar, M. Human monocyte subsets exhibit divergent angiotensin I-converting activity (2015), Clin. Exp. Immunol., 181, 126-132 .
[Batlle 2020] Batlle, D.; Wysocki, J.; Satchell, K. Soluble angiotensin-converting enzyme 2 a potential approach for coronavirus infection therapy? (2020), Clin. Sci., 134, 543-545 .
[Cao 2019] Cao, X.; Song, L.; Zhang, Y.; Li, Q.; Shi, T.; Yang, F.; Yuan, M.; Xin, Z.; Yang, J. Angiotensin-converting enzyme 2 inhibits endoplasmic reticulum stress-associated pathway to preserve nonalcoholic fatty liver disease (2019), Diabetes Metab. Res. Rev., 35, e3123 .
[Qiu 2020] Qiu, Y.; Zhao, Y.B.; Wang, Q.; Li, J.Y.; Zhou, Z.J.; Liao, C.H.; Ge, X.Y. Predicting the angiotensin converting enzyme 2 (ACE2) utilizing capability as the receptor of SARS-CoV-2 (2020), Microbes Infect., 22, 221-225.
[Chen 2016] Chen, K.; Bi, J.; Su, Y.; Chappell, M.; Rose, J. Sex-specific changes in renal angiotensin-converting enzyme and angiotensin-converting enzyme 2 gene expression and enzyme activity at birth and over the first year of life (2016), Reprod. Sci., 23, 200-210 .
[Cao 2016] Cao, X.; Yang, F.; Shi, T.; Yuan, M.; Xin, Z.; Xie, R.; Li, S.; Li, H.; Yang, J.K. Angiotensin-converting enzyme 2/angiotensin-(1-7)/Mas axis activates Akt signaling to ameliorate hepatic steatosis (2016), Sci. Rep., 6, 21592 .
[Li 2016] Li, Y.; Zeng, Z.; Cao, Y.; Liu, Y.; Ping, F.; Liang, M.; Xue, Y.; Xi, C.; Zhou, M.; Jiang, W. Angiotensin-converting enzyme 2 prevents lipopolysaccharide-induced rat acute lung injury via suppressing the ERK1/2 and NF-kappaB signaling pathways (2016), Sci. Rep., 6, 27911 .
[Zhang 2021] Zhang, Y.; Niu, G.; Flisikowska, T.; Schnieke, A.; Flisikowski, K. A tissue- and gender-specific regulation of the SARS-CoV-2 receptor ACE2 by p53 in pigs (2021), Biochem. Biophys. Res. Commun., 553, 25-29 .
[Mehrabadi 2021] Mehrabadi, M.E.; Hemmati, R.; Tashakor, A.; Homaei, A.; Yousefzadeh, M.; Hemati, K.; Hosseinkhani, S. Induced dysregulation of ACE2 by SARS-CoV-2 plays a key role in COVID-19 severity (2021), Biomed. Pharmacother., 137, 111363 .
[Cao 2021] Cao, W.; Dong, C.; Kim, S.; Hou, D.; Tai, W.; Du, L.; Im, W.; Zhang, X.F. Biomechanical characterization of SARS-CoV-2 spike RBD and human ACE2 protein-protein interaction (2021), Biophys. J., 120, 1011-1019 .
[Aleksova 2021] Aleksova, A.; Gagno, G.; Sinagra, G.; Beltrami, A.P.; Janjusevic, M.; Ippolito, G.; Zumla, A.; Fluca, A.L.; Ferro, F. Effects of SARS-CoV-2 on cardiovascular system the dual role of angiotensin-converting enzyme 2 (ACE2) as the virus receptor and homeostasis regulator-review (2021), Int. J. Mol. Sci., 22, 4526 .
[Kiseleva 2021] Kiseleva, A.A.; Troisi, E.M.; Hensley, S.E.; Kohli, R.M.; Epstein, J.A. SARS-CoV-2 spike protein binding selectively accelerates substrate-specific catalytic activity of ACE2 (2021), J. Biochem., 170, 299-306 .
[Ahmad 2021] Ahmad, I.; Pawara, R.; Surana, S.; Patel, H. The Repurposed ACE2 Inhibitors SARS-CoV-2 entry blockers of covid-19 (2021), Top. Curr. Chem., 379, 40 .
[Gutierrez-Chamorro 2021] Gutierrez-Chamorro, L.; Riveira-Munoz, E.; Barrios, C.; Palau, V.; Nevot, M.; Pedreno-Lopez, S.; Senserrich, J.; Massanella, M.; Clotet, B.; Cabrera, C.; Mitja, O.; Crespo, M.; Pascual, J.; Riera, M.; Ballana, E. SARS-CoV-2 infection modulates ACE2 function and subsequent inflammatory responses in swabs and plasma of COVID-19 patients (2021), Viruses, 13, 1715 .
[Park 2022] Park, G.C.; Bang, S.Y.; Lee, H.W.; Choi, K.U.; Kim, J.M.; Shin, S.C.; Cheon, Y.I.; Sung, E.S.; Lee, M.; Lee, J.C.; Kim, H.S.; Lee, B.J. ACE2 and TMPRSS2 immunolocalization and oral manifestations of COVID-19 (2022), Oral Dis., 2022, 1-9 .